# metalloreductase STEAP1
KEGG ortholog K14737
Symbol: STEAP1
EC: 1.16.1.-

Pathways
* Mineral absorption (map04978)

Functional classification
* KEGG Orthology (KO) > Brite Hierarchies > Protein families: genetic information processing > Membrane trafficking
* Membrane trafficking > Exocytosis > Others > Others

Genes in model organisms
* Homo sapiens (human): STEAP1
* Mus musculus (house mouse): Steap1
* Rattus norvegicus (rat): Steap1

Cross-references
* TC: 5.B.6.1.4

References
* Ohgami RS et al. The Steap proteins are metalloreductases. Blood 108:1388-94 (2006) PMID:16609065
